MNXR153740: 3-O-alpha-D-galactosyl-1D-myo-inositol galactohydrolase

Reaction: myo-inositol + D-galactose = alpha-D-galactosyl-(1->3)-1D-myo-inositol + H2O
Mass and charge balanced.
EC numbers: 3.2.1.22 (alpha-galactosidase)

The same reaction in each source database:
- KEGG R01194 (3-O-alpha-D-galactosyl-1D-myo-inositol galactohydrolase; 1-alpha-D-galactosyl-myo-inositol galactohydrolase): alpha-D-Galactosyl-(1->3)-1D-myo-inositol + H2O <=> myo-Inositol + D-Galactose
- KEGG R06093: Galactinol + H2O <=> myo-Inositol + D-Galactose
- ModelSEED rxn00890 (3-O-alpha-D-Galactosyl-1D-myo-inositol galactohydrolase; 1-alpha-D-Galactosyl-myo-inositol galactohydrolase; Alpha-galactosidase; R01194): H2O + Galactinol = Galactose + L-Inositol
- ModelSEED rxn34779 (3-O-alpha-D-Galactosyl-1D-myo-inositol galactohydrolase; 1-alpha-D-Galactosyl-myo-inositol galactohydrolase; Alpha-galactosidase; R_OAGMIG): H2O + Galactinol = Galactose + L-Inositol
